Anks1 (MGI:MGI:2446180)
GO-CAM causal activity model. Organism: Mus musculus.

Annotated activities:
- Anks1 has ephrin receptor binding; input Epha8 [PMID 20100865]
- Anks1 acts causally upstream of or within negative regulation of ubiquitin-dependent protein catabolic process [PMID 20100865]
- Anks1 acts causally upstream of or within regulation of ephrin receptor signaling pathway [PMID 20100865]